BAP2 (SGD:S000000272)
Organism: Saccharomyces cerevisiae S288C
Type: Gene Ontology causal activity model

Annotated activities:
- BAP2 has amino acid transmembrane transporter activity [PMID 10654085]
- BAP2 acts in transmembrane transport [PMID 10654085]
- BAP2 acts in amino acid transport [PMID 10654085]
Other statements:
- BAP2 (located in endoplasmic reticulum) [PMID 26928762]
- BAP2 (located in plasma membrane) [PMID 10654085]